p23 protein complex

Organism: Homo sapiens

Subunits:
Heterogeneous nuclear ribonucleoproteins A2/B1 (HNRNPA2B1, UniProt P22626). Involved with pre-mRNA processing. Forms complexes (ribonucleosomes) with at least 20 other different hnRNP and heterogeneous nuclear RNA in the nucleus.
PDCD6 protein (PDCD6, UniProt Q86W51)
Prostaglandin E synthase 3 (PTGES3, UniProt Q15185), EC 5.3.99.3. Molecular chaperone that localizes to genomic response elements in a hormone-dependent manner and disrupts receptor-mediated transcriptional activation, by promoting disassembly of transcriptional regulatory complexes.